Stimulated by retinoic acid gene 6 protein homolog (gene STRA6, UniProt Q0V8E7, BMDBP01967)

Organism: Bos taurus
Type: enzyme
Specific function: Functions as retinol transporter. Accepts all-trans retinol from the extracellular retinol-binding protein RBP4, facilitates retinol transport across the cell membrane, and then transfers retinol to the cytoplasmic retinol-binding protein RBP1 (PubMed:17255476, PubMed:18419130). Retinol uptake is enhanced by LRAT, an enzyme that converts retinol to all-trans retinyl esters, the storage forms of vitamin A. Contributes to the activation of a signaling cascade that depends on retinol transport and LRAT-dependent generation of retinol metabolites that then trigger activation of JAK2 and its target STAT5, and ultimately increase the expression of SOCS3 and inhibit cellular responses to insulin. Important for the homeostasis of vitamin A and its derivatives, such as retinoic acid. STRA6-mediated transport is particularly important in the eye, and under conditions of dietary vitamin A deficiency. Does not transport retinoic acid (By similarity).

Associated metabolites:
Vitamin A